Reactions and enzymes of one metabolic pathway
- no enzyme assigned: MoO2-molybdopterin cofactor + molybdopterin + H+ = bis(molybdenum cofactor) + H2O
   note: natural substrates, protein
   ids: MetaCyc RXN-16457
- no enzyme assigned: bis(molybdenum cofactor) + GTP + H+ = bis(guanylyl molybdopterin) cofactor + diphosphate
   note: natural substrates, protein
   ids: MetaCyc RXN-16456
Gene names in square brackets are Swiss-Prot proteins with that EC number.

Pathway: bis(guanylyl molybdenum cofactor) biosynthesis (MetaCyc pathway; reactions matched in BKMS-react)